# RFX3 (regulatory factor X3)

Organism: Homo sapiens
Source: CollecTRI
Content: signed transcription factor to target gene interactions collected from curated and text-mined resources

Repressed targets (1):
- MAP1A (microtubule associated protein 1A): TRRUST; PMID 12411430

Targets with no sign in the literature, counted as activated by default (5):
- GCK (glucokinase): ExTRI, GEREDB; PMID 20413507
- FGF1 (fibroblast growth factor 1): ExTRI, TRRUST; PMID 22415835, 23647222
- ODF2 (outer dense fiber of sperm tails 2): ExTRI; PMID 23458833
- IL5RA (interleukin 5 receptor subunit alpha): TRRUST; PMID 10330134, 10706293
- GSK3B (glycogen synthase kinase 3 beta): ExTRI; PMID 23647222
